Pathway figure: Concordance of Changes in Metabolic Pathways Based on Plasma Metabolomics and Skeletal Muscle Transcriptomics in Type 1 Diabetes
Paper: PMC3331761
Candidate Homo sapiens genes, from OCR of the figure and alias matching: IRS1, CAT, HRAS, GRB2, XIAP, PTGIS, CS
